# Pavoninin 1
KEGG compound C16998

Properties:
- Formula: C37H59NO9
- Exact mass: 661.4190
- Mol weight: 661.86

Classification:
- Glycosides > O-glycosides > Saponins > Steroid

Cross-references:
- CAS: 94426-01-4
- PubChem: 96023484
- ChEBI: 80851
- NIKKAJI: J261.845A
